Caption: Typical antidepressants, such as SSRIs, block monoamine reuptake by the 5-HT transporter (SERT). This leads to regulation of postsynaptic G protein coupled receptors, which couple to a variety of second messenger systems, including the cAMP-PKA-CREB pathway [, ] These effects require chronic SSRI treatment, due to the requirement for desensitization of 5-HT autoreceptors, and because 5-HT is a neuromodulator that produces slow neuronal responses. In contrast, glutamate produces fast excitation of neurons via stimulation of ionotropic receptors, including AMPA and NMDA receptors, resulting in depolarization and rapid intracellular signaling, such as induction of Ca2+-calmodulin dependent protein kinase (CAMK). Glutamate and 5-HT signaling lead to regulation of multiple physiological responses including regulation of synaptic plasticity, as well as gene expression. One target of antidepressant treatment and CREB signaling is BDNF []. BDNF transcripts may remain in the soma or are targeted for transport to dendrites where they are subject to activity-dependent translation and release. A common BDNF polymorphism, Val66Met, which is encoded by G196A, blocks the trafficking of BDNF to dendrites [, ]. The induction of BDNF and other neurotrophic factors contributes to the actions of antidepressant treatments, including neuroprotection, neuroplasticity, and neurogenesis.
Paper: Signaling Pathways Underlying the Pathophysiology and Treatment of Depression: Novel Mechanisms for Rapid-Acting Agents. Ronald S. Duman, et al. Trends Neurosci. ;35(1):47-56. PMC3278537, F1
Pathway figure: Signaling Pathways Underlying the Pathophysiology and Treatment of Depression: Novel Mechanisms for Rapid-Acting Agents
